Familial Dementia
Organism: Homo sapiens
Source: DisGeNet, disease

Members (8):
1. APP, CP, DNMT1, GRN, MAPT, SLC6A3, SLC9A8, TREM2